A pathway curated in 23 organisms.

Members:
- Laccase 1 (EC 1.10.3.-), 8 proteins
- Indigoidine synthase (EC 4.3.3.9), 2 proteins: 2 FMN + 2 L-glutamine + 2 ATP + O2 = indigoidine + 2 FMNH2 + 2 AMP + 2 diphosphate + 2 H2O; FMN + L-glutamine + ATP = 3-amino-1,5-dihydropyridine-2,6-dione + FMNH2 + AMP + diphosphate; 2 3-amino-1,5-dihydropyridine-2,6-dione + O2 = indigoidine + 2 H2O
- O-methyltransferase pgmB (EC 2.1.1.-), 2 proteins
- Short chain dehydrogenase pgmD (EC 1.1.1.-), 2 proteins
- Methyltransferase pgmE (EC 2.1.1.-), 2 proteins
- FAD-linked oxidoreductase pgmH (EC 1.1.1.-), 2 proteins
- Multicopper oxidase GIP1 (EC 1.-.-.-), 1 protein
- Non-reducing polyketide synthase PKS12 (EC 2.3.1.-), 1 protein: 6 malonyl-CoA + acetyl-CoA + 6 H(+) = naphtopyrone YWA1 + 6 CO2 + 7 CoA + H2O
- Monooxygenase aurF (EC 1.-.-.-), 1 protein
- O-methyltransferase aurJ (EC 2.1.1.-), 1 protein: norrubrofusarin + S-adenosyl-L-methionine = rubrofusarin + S-adenosyl-L-homocysteine + H(+)
- Multicopper oxidase aurL2 (EC 1.-.-.-), 1 protein
- FAD-linked oxidoreductase aurO (EC 1.-.-.-), 1 protein
- Aurofusarin biosynthesis cluster protein S, 1 protein
- Rubrofusarin-specific efflux pump aurT, 1 protein
- Dehydratase aurZ (EC 1.-.-.-), 1 protein: naphtopyrone YWA1 = norrubrofusarin + H2O + H(+)
- Nonribosomal peptide synthetase chry1 (EC 2.3.2.-), 1 protein
- Amidase chry2 (EC 3.-.-.-), 1 protein
- Oxidoreductase chry3 (EC 1.-.-.-), 1 protein
- Short-chain dehydrogenase chry4 (EC 1.1.1.-), 1 protein
- FAD-linked oxidoreductase chry5 (EC 1.-.-.-), 1 protein
- Glutamine amidotransferase-like protein chry6 (EC 3.-.-.-), 1 protein
- Biflaviolin synthase CYP158A1 (EC 1.14.19.69), 1 protein: 2 flaviolin + 2 reduced [2Fe-2S]-[ferredoxin] + O2 + H(+) = 3,3'-biflaviolin + 2 oxidized [2Fe-2S]-[ferredoxin] + 2 H2O; 2 flaviolin + 2 reduced [2Fe-2S]-[ferredoxin] + O2 + H(+) = 3,8'-biflaviolin + 2 oxidized [2Fe-2S]-[ferredoxin] + 2 H2O
- Biflaviolin synthase CYP158A2 (EC 1.14.19.69), 1 protein: 2 flaviolin + 2 reduced [2Fe-2S]-[ferredoxin] + O2 + H(+) = 3,3'-biflaviolin + 2 oxidized [2Fe-2S]-[ferredoxin] + 2 H2O; 2 flaviolin + 2 reduced [2Fe-2S]-[ferredoxin] + O2 + H(+) = 3,8'-biflaviolin + 2 oxidized [2Fe-2S]-[ferredoxin] + 2 H2O
- Nonribosomal peptide synthetase chyA (EC 2.3.2.-), 1 protein
- Amidase chyE (EC 3.-.-.-), 1 protein
- Glutamine amidotransferase-like protein chyE (EC 3.-.-.-), 1 protein
- FAD-linked oxidoreductase chyH (EC 1.-.-.-), 1 protein
- Oxidoreductase chyM (EC 1.-.-.-), 1 protein
- Scytalone dehydratase-like protein claB (EC 4.2.1.-), 1 protein
- Short chain dehydrogenase claC (EC 1.1.1.-), 1 protein
- Atrochrysone carboxyl ACP thioesterase (EC 3.1.2.-), 1 protein: (3R)-atrochrysone 2-carbonyl-[ACP] + H2O = (3R)-atrochrysone 2-carboxylate + holo-[ACP] + H(+)
- Atrochrysone carboxylic acid synthase (EC 2.3.1.-), 1 protein: holo-[ACP] + 8 malonyl-CoA + 8 H(+) = (3R)-atrochrysone 2-carbonyl-[ACP] + 8 CO2 + 8 CoA + 2 H2O
- Decarboxylase claH (EC 4.1.1.-), 1 protein: (3R)-atrochrysone 2-carboxylate + H(+) = (3R)-atrochrysone + CO2
- Oxidoreductase claK (EC 1.-.-.-), 1 protein
- Cytochrome P450 monooxygenase claM (EC 1.14.13.-), 1 protein: 2 nataloe emodin + reduced [NADPH--hemoprotein reductase] + O2 = cladofulvin + oxidized [NADPH--hemoprotein reductase] + 2 H2O + H(+)
- Oxidoreductase claN (EC 1.-.-.-), 1 protein
- Conidial pigment biosynthesis dehydratase EthD (EC 1.-.-.-), 1 protein
- Polyketide synthase 1 (EC 2.3.1.-), 1 protein
- Nonribosomal peptide synthetase ivoA (EC 5.1.-.-), 1 protein: L-tryptophan + ATP + H2O = D-tryptophan + AMP + diphosphate + H(+)
- N-acetyl-6-hydroxytryptophan oxidase ivoB (EC 1.14.-.-), 1 protein
- N-acetyltryptophan 6-hydroxylase ivoC (EC 1.-.-.-), 1 protein
- Conidial yellow pigment biosynthesis polyketide synthase melA (EC 2.3.1.-), 1 protein: 6 malonyl-CoA + acetyl-CoA + 6 H(+) = naphtopyrone YWA1 + 6 CO2 + 7 CoA + H2O
- Transcription factor Y1, 1 protein
- Non-reducing polyketide synthase pgmA (EC 2.3.1.-), 1 protein
- Cytochrome P450 monooxygenase pgmC (EC 1.-.-.-), 1 protein
- FAD-dependent monooxygenase CPUR_05423 (EC 1.-.-.-), 1 protein
- Methyltransferase CPUR_05424 (EC 2.1.1.-), 1 protein
- Ergochrome gene cluster protein CPUR_05425, 1 protein
- Ergochrome gene cluster protein CPUR_05426, 1 protein
- Baeyer-Villiger oxidase CPUR_05427 (EC 1.-.-.-), 1 protein
- Scytalone dehydratase-like protein CPUR_05428 (EC 4.2.1.-), 1 protein
- Short chain dehydrogenase CPUR_05429 (EC 1.1.1.-), 1 protein
- Monoogygenase CPUR_05431 (EC 1.1.1.-), 1 protein
- Atrochrysone carboxyl ACP thioesterase CPUR_05436 (EC 3.1.2.-), 1 protein: (3R)-atrochrysone 2-carbonyl-[ACP] + H2O = (3R)-atrochrysone 2-carboxylate + holo-[ACP] + H(+)
- Non-reducing polyketide synthase CPUR_05437 (EC 2.3.1.-), 1 protein: holo-[ACP] + 8 malonyl-CoA + 8 H(+) = (3R)-atrochrysone 2-carbonyl-[ACP] + 8 CO2 + 8 CoA + 2 H2O
- Non-reducing polyketide synthase PKS11 (EC 2.3.1.-), 1 protein
- Non-reducing polyketide synthase PKS16 (EC 2.3.1.-), 1 protein
- Non-reducing polyketide synthase PKS23 (EC 2.3.1.-), 1 protein
- Non-reducing polyketide synthase PKS31 (EC 2.3.1.-), 1 protein
- Non-reducing polyketide synthase PvBS090_009107 (EC 2.3.1.-), 1 protein: 6 malonyl-CoA + acetyl-CoA + 6 H(+) = naphtopyrone YWA1 + 6 CO2 + 7 CoA + H2O
- Non-reducing polyketide synthase vioA (EC 2.3.1.-), 1 protein: 6 malonyl-CoA + acetyl-CoA + 6 H(+) = nor-toralactone + 6 CO2 + 7 CoA + 2 H2O
- Short-chain dehydrogenase/reductase vioC (EC 1.-.-.-), 1 protein
- Viomellein biosynthesis cluster protein F, 1 protein
- Multicopper oxidase vioL (EC 1.-.-.-), 1 protein
- O-methyltransferase vioM (EC 2.1.1.-), 1 protein
- Monooxygenase vioO1 (EC 1.-.-.-), 1 protein
- FAD-linked oxidoreductase vioO2 (EC 1.-.-.-), 1 protein
- Viomellein biosynthesis cluster transcription factor vioR, 1 protein
- FMFS-type transporter vioT, 1 protein

Pathway: Pigment biosynthesis.
